# TRIM77
Organism: Homo sapiens
Identifier: I1YAP6
Protein name: Tripartite motif-containing protein 77

Regulation collected from pathway and interaction resources:
- BIRC6+RPS27A complex activates TRIM77 [SIGNOR; PMID 34199813]
- BIRC6+UBA52 complex activates TRIM77 [SIGNOR; PMID 34199813]
- BIRC6+UBB complex activates TRIM77 [SIGNOR; PMID 34199813]
- BIRC6+UBC complex activates TRIM77 [SIGNOR; PMID 34199813]
- RPS27A+UBE2A complex activates TRIM77 [SIGNOR; PMID 34199813]
- RPS27A+UBE2B complex activates TRIM77 [SIGNOR; PMID 34199813]
- RPS27A+UBE2C complex activates TRIM77 [SIGNOR; PMID 34199813]
- RPS27A+UBE2D1 complex activates TRIM77 [SIGNOR; PMID 34199813]
- RPS27A+UBE2D2 complex activates TRIM77 [SIGNOR; PMID 34199813]
- RPS27A+UBE2D3 complex activates TRIM77 [SIGNOR; PMID 34199813]
- RPS27A+UBE2D4 complex activates TRIM77 [SIGNOR; PMID 34199813]
- RPS27A+UBE2E1 complex activates TRIM77 [SIGNOR; PMID 34199813]
- RPS27A+UBE2E2 complex activates TRIM77 [SIGNOR; PMID 34199813]
- RPS27A+UBE2E3 complex activates TRIM77 [SIGNOR; PMID 34199813]
- RPS27A+UBE2G1 complex activates TRIM77 [SIGNOR; PMID 34199813]
- RPS27A+UBE2G2 complex activates TRIM77 [SIGNOR; PMID 34199813]
- RPS27A+UBE2H complex activates TRIM77 [SIGNOR; PMID 34199813]
- RPS27A+UBE2I complex activates TRIM77 [SIGNOR; PMID 34199813]
- RPS27A+UBE2J1 complex activates TRIM77 [SIGNOR; PMID 34199813]
- RPS27A+UBE2J2 complex activates TRIM77 [SIGNOR; PMID 34199813]
- RPS27A+UBE2K complex activates TRIM77 [SIGNOR; PMID 34199813]
- RPS27A+UBE2L3 complex activates TRIM77 [SIGNOR; PMID 34199813]
- RPS27A+UBE2L5 complex activates TRIM77 [SIGNOR; PMID 34199813]
- RPS27A+UBE2L6 complex activates TRIM77 [SIGNOR; PMID 34199813]
- RPS27A+UBE2M complex activates TRIM77 [SIGNOR; PMID 34199813]
- RPS27A+UBE2N complex activates TRIM77 [SIGNOR; PMID 34199813]
- RPS27A+UBE2NL complex activates TRIM77 [SIGNOR; PMID 34199813]
- RPS27A+UBE2Q1 complex activates TRIM77 [SIGNOR; PMID 34199813]
- RPS27A+UBE2Q2 complex activates TRIM77 [SIGNOR; PMID 34199813]
- RPS27A+UBE2R2 complex activates TRIM77 [SIGNOR; PMID 34199813]
- RPS27A+UBE2S complex activates TRIM77 [SIGNOR; PMID 34199813]
- RPS27A+UBE2T complex activates TRIM77 [SIGNOR; PMID 34199813]
- RPS27A+UBE2U complex activates TRIM77 [SIGNOR; PMID 34199813]
- RPS27A+UBE2V1 complex activates TRIM77 [SIGNOR; PMID 34199813]
- RPS27A+UBE2V2 complex activates TRIM77 [SIGNOR; PMID 34199813]
- RPS27A+UBE2W complex activates TRIM77 [SIGNOR; PMID 34199813]
- RPS27A+UBE2Z complex activates TRIM77 [SIGNOR; PMID 34199813]
- UBA52+UBE2A complex activates TRIM77 [SIGNOR; PMID 34199813]
- UBA52+UBE2B complex activates TRIM77 [SIGNOR; PMID 34199813]
- UBA52+UBE2C complex activates TRIM77 [SIGNOR; PMID 34199813]
- UBA52+UBE2D1 complex activates TRIM77 [SIGNOR; PMID 34199813]
- UBA52+UBE2D2 complex activates TRIM77 [SIGNOR; PMID 34199813]
- UBA52+UBE2D3 complex activates TRIM77 [SIGNOR; PMID 34199813]
- UBA52+UBE2D4 complex activates TRIM77 [SIGNOR; PMID 34199813]
- UBA52+UBE2E1 complex activates TRIM77 [SIGNOR; PMID 34199813]
- UBA52+UBE2E2 complex activates TRIM77 [SIGNOR; PMID 34199813]
- UBA52+UBE2E3 complex activates TRIM77 [SIGNOR; PMID 34199813]
- UBA52+UBE2G1 complex activates TRIM77 [SIGNOR; PMID 34199813]
- UBA52+UBE2G2 complex activates TRIM77 [SIGNOR; PMID 34199813]
- UBA52+UBE2H complex activates TRIM77 [SIGNOR; PMID 34199813]
- UBA52+UBE2I complex activates TRIM77 [SIGNOR; PMID 34199813]
- UBA52+UBE2J1 complex activates TRIM77 [SIGNOR; PMID 34199813]
- UBA52+UBE2J2 complex activates TRIM77 [SIGNOR; PMID 34199813]
- UBA52+UBE2K complex activates TRIM77 [SIGNOR; PMID 34199813]
- UBA52+UBE2L3 complex activates TRIM77 [SIGNOR; PMID 34199813]
- UBA52+UBE2L5 complex activates TRIM77 [SIGNOR; PMID 34199813]
- UBA52+UBE2L6 complex activates TRIM77 [SIGNOR; PMID 34199813]
- UBA52+UBE2M complex activates TRIM77 [SIGNOR; PMID 34199813]
- UBA52+UBE2N complex activates TRIM77 [SIGNOR; PMID 34199813]
- UBA52+UBE2NL complex activates TRIM77 [SIGNOR; PMID 34199813]
- UBA52+UBE2Q1 complex activates TRIM77 [SIGNOR; PMID 34199813]
- UBA52+UBE2Q2 complex activates TRIM77 [SIGNOR; PMID 34199813]
- UBA52+UBE2R2 complex activates TRIM77 [SIGNOR; PMID 34199813]
- UBA52+UBE2S complex activates TRIM77 [SIGNOR; PMID 34199813]
- UBA52+UBE2T complex activates TRIM77 [SIGNOR; PMID 34199813]
- UBA52+UBE2U complex activates TRIM77 [SIGNOR; PMID 34199813]
- UBA52+UBE2V1 complex activates TRIM77 [SIGNOR; PMID 34199813]
- UBA52+UBE2V2 complex activates TRIM77 [SIGNOR; PMID 34199813]
- UBA52+UBE2W complex activates TRIM77 [SIGNOR; PMID 34199813]
- UBA52+UBE2Z complex activates TRIM77 [SIGNOR; PMID 34199813]
- UBB+UBE2A complex activates TRIM77 [SIGNOR; PMID 34199813]
- UBB+UBE2B complex activates TRIM77 [SIGNOR; PMID 34199813]
- UBB+UBE2C complex activates TRIM77 [SIGNOR; PMID 34199813]
- UBB+UBE2D1 complex activates TRIM77 [SIGNOR; PMID 34199813]
- UBB+UBE2D2 complex activates TRIM77 [SIGNOR; PMID 34199813]
- UBB+UBE2D3 complex activates TRIM77 [SIGNOR; PMID 34199813]
- UBB+UBE2D4 complex activates TRIM77 [SIGNOR; PMID 34199813]
- UBB+UBE2E1 complex activates TRIM77 [SIGNOR; PMID 34199813]
- UBB+UBE2E2 complex activates TRIM77 [SIGNOR; PMID 34199813]
- UBB+UBE2E3 complex activates TRIM77 [SIGNOR; PMID 34199813]
- UBB+UBE2G1 complex activates TRIM77 [SIGNOR; PMID 34199813]
- UBB+UBE2G2 complex activates TRIM77 [SIGNOR; PMID 34199813]
- UBB+UBE2H complex activates TRIM77 [SIGNOR; PMID 34199813]
- UBB+UBE2I complex activates TRIM77 [SIGNOR; PMID 34199813]
- UBB+UBE2J1 complex activates TRIM77 [SIGNOR; PMID 34199813]
- UBB+UBE2J2 complex activates TRIM77 [SIGNOR; PMID 34199813]
- UBB+UBE2K complex activates TRIM77 [SIGNOR; PMID 34199813]
- UBB+UBE2L3 complex activates TRIM77 [SIGNOR; PMID 34199813]
- UBB+UBE2L5 complex activates TRIM77 [SIGNOR; PMID 34199813]
- UBB+UBE2L6 complex activates TRIM77 [SIGNOR; PMID 34199813]
- UBB+UBE2M complex activates TRIM77 [SIGNOR; PMID 34199813]
- UBB+UBE2N complex activates TRIM77 [SIGNOR; PMID 34199813]
- UBB+UBE2NL complex activates TRIM77 [SIGNOR; PMID 34199813]
- UBB+UBE2Q1 complex activates TRIM77 [SIGNOR; PMID 34199813]
- UBB+UBE2Q2 complex activates TRIM77 [SIGNOR; PMID 34199813]
- UBB+UBE2R2 complex activates TRIM77 [SIGNOR; PMID 34199813]
- UBB+UBE2S complex activates TRIM77 [SIGNOR; PMID 34199813]
- UBB+UBE2T complex activates TRIM77 [SIGNOR; PMID 34199813]
- UBB+UBE2U complex activates TRIM77 [SIGNOR; PMID 34199813]
- UBB+UBE2V1 complex activates TRIM77 [SIGNOR; PMID 34199813]
- UBB+UBE2V2 complex activates TRIM77 [SIGNOR; PMID 34199813]
- UBB+UBE2W complex activates TRIM77 [SIGNOR; PMID 34199813]
- UBB+UBE2Z complex activates TRIM77 [SIGNOR; PMID 34199813]
- UBC+UBE2A complex activates TRIM77 [SIGNOR; PMID 34199813]
- UBC+UBE2B complex activates TRIM77 [SIGNOR; PMID 34199813]
- UBC+UBE2C complex activates TRIM77 [SIGNOR; PMID 34199813]
- UBC+UBE2D1 complex activates TRIM77 [SIGNOR; PMID 34199813]
- UBC+UBE2D2 complex activates TRIM77 [SIGNOR; PMID 34199813]
- UBC+UBE2D3 complex activates TRIM77 [SIGNOR; PMID 34199813]
- UBC+UBE2D4 complex activates TRIM77 [SIGNOR; PMID 34199813]
- UBC+UBE2E1 complex activates TRIM77 [SIGNOR; PMID 34199813]
- UBC+UBE2E2 complex activates TRIM77 [SIGNOR; PMID 34199813]
- UBC+UBE2E3 complex activates TRIM77 [SIGNOR; PMID 34199813]
- UBC+UBE2G1 complex activates TRIM77 [SIGNOR; PMID 34199813]
- UBC+UBE2G2 complex activates TRIM77 [SIGNOR; PMID 34199813]
- UBC+UBE2H complex activates TRIM77 [SIGNOR; PMID 34199813]
- UBC+UBE2I complex activates TRIM77 [SIGNOR; PMID 34199813]
- UBC+UBE2J1 complex activates TRIM77 [SIGNOR; PMID 34199813]
- UBC+UBE2J2 complex activates TRIM77 [SIGNOR; PMID 34199813]
- UBC+UBE2K complex activates TRIM77 [SIGNOR; PMID 34199813]
- UBC+UBE2L3 complex activates TRIM77 [SIGNOR; PMID 34199813]
- UBC+UBE2L5 complex activates TRIM77 [SIGNOR; PMID 34199813]
- UBC+UBE2L6 complex activates TRIM77 [SIGNOR; PMID 34199813]
- UBC+UBE2M complex activates TRIM77 [SIGNOR; PMID 34199813]
- UBC+UBE2N complex activates TRIM77 [SIGNOR; PMID 34199813]
- UBC+UBE2NL complex activates TRIM77 [SIGNOR; PMID 34199813]
- UBC+UBE2Q1 complex activates TRIM77 [SIGNOR; PMID 34199813]
- UBC+UBE2Q2 complex activates TRIM77 [SIGNOR; PMID 34199813]
- UBC+UBE2R2 complex activates TRIM77 [SIGNOR; PMID 34199813]
- UBC+UBE2S complex activates TRIM77 [SIGNOR; PMID 34199813]
- UBC+UBE2T complex activates TRIM77 [SIGNOR; PMID 34199813]
- UBC+UBE2U complex activates TRIM77 [SIGNOR; PMID 34199813]
- UBC+UBE2V1 complex activates TRIM77 [SIGNOR; PMID 34199813]
- UBC+UBE2V2 complex activates TRIM77 [SIGNOR; PMID 34199813]
- UBC+UBE2W complex activates TRIM77 [SIGNOR; PMID 34199813]
- UBC+UBE2Z complex activates TRIM77 [SIGNOR; PMID 34199813]

Intercellular roles and location: intracellular